Regulator: FRS2
Type: protein
Organism: Homo sapiens
Identifier: Q8WU20
Protein name: Fibroblast growth factor receptor substrate 2

Targets:
- FRS2 up-regulates GRAP by binding. PMID 11997436
- FRS2 up-regulates the activity of GRB2 by binding. PMID 9182757
- FRS2 up-regulates PTPN11 by phosphorylation. PMID 9632781